Anaplerotic Reactions in Escherichia coli C
Subsystem of iEC1344_C, a genome-scale metabolic model of Escherichia coli C. It holds 8 reactions and 10 genes.
The model file names no subsystems; reactions are grouped by the subsystem or pathway that their identifiers have in BiGG, VMH, KEGG or MetaCyc, so a group may be only a fragment of its pathway.

1. Isocitrate lyase (ICL), EC 4.1.3.1
   Isocitrate → Glyoxylate + Succinate  (cytosol)
   Genes: AceA [locus_3965]

2. Malate synthase (MALS), EC 2.3.3.9
   Acetyl-CoA + Glyoxylate + H2O → Coenzyme A + H+ + L-Malate  (cytosol)
   Genes: AceB [locus_3964] or GlcB [locus_964]

3. Malic enzyme (NAD) (ME1), EC 1.1.1.38, 1.1.1.39
   L-Malate + Nicotinamide adenine dinucleotide → CO2 + Nicotinamide adenine dinucleotide - reduced + Pyruvate  (cytosol)
   Genes: MaeA [locus_3763]

4. Malic enzyme (NADP) (ME2), EC 1.1.1.40
   L-Malate + Nicotinamide adenine dinucleotide phosphate → CO2 + Nicotinamide adenine dinucleotide phosphate - reduced + Pyruvate  (cytosol)
   Genes: MaeB [locus_1466]

5. Inorganic diphosphatase (PPA), EC 3.6.1.1
   H2O + Diphosphate → H+ + 2 Phosphate  (cytosol)
   Genes: SurE [locus_3128] or Ppa [locus_523] or Ppx [locus_1423]

6. Inorganic triphosphatase (PPA2), EC 3.6.1.25
   H2O + Inorganic triphosphate → H+ + Phosphate + Diphosphate  (cytosol)
   Genes: Ppx [locus_1423] or SurE [locus_3128]

7. Phosphoenolpyruvate carboxylase (PPC), EC 4.1.1.31
   CO2 + H2O + Phosphoenolpyruvate → H+ + Oxaloacetate + Phosphate  (cytosol)
   Genes: Ppc [locus_2090]

8. Phosphoenolpyruvate carboxykinase (PPCK), EC 4.1.1.49
   ATP + Oxaloacetate → ADP + CO2 + Phosphoenolpyruvate  (cytosol)
   Genes: Pck [locus_2350]